Pathway figure: CAMP/protein kinase A signaling pathway in pathogenic basidiomycete fungi: Connections with iron homeostasis
Paper: The cAMP/protein kinase A signaling pathway in pathogenic basidiomycete fungi: Connections with iron homeostasis. Jaehyuk Choi, et al. J Microbiol. ;53(9):579-587. PMC4697456, F1
Possible Homo sapiens genes, matched automatically to the figure's text: GPR4, CIRSR, NRG1, PRF1
Possible Mus musculus genes, matched automatically to the figure's text: Gpr4, Gy, Cirsr, Nrg1, Prf1

Caption: The known input signals are indicated at the top of each pathway (at the level of the plasma membrane) and the key identified components of the pathways are shown below as ovals. The position of Rak1 in U. maydis is shown as influencing ribosomes and the transcription factor Rop1 (). A speculative position for Rak1 at the level of G protein signaling is also shown for U. maydis and indicated with a question mark based on the findings in C. neoformans (). In addition, Rim101 and Urbs1 are positioned as potential downstream targets of the protein kinase A catalytic subunit Adr1. Solid arrows indicate the flow of signals through the pathways with dotted arrows representing the influence on downstream target phenotypes. The representations of the signaling pathways are based on previous reviews and the recent findings (; ; ; ; ; , ; ; ; ; ). Details on additional signaling components can be found in these reviews.
